Olfr129 (MGI:MGI:2177512)
GO-CAM causal activity model. Organism: Mus musculus.

Annotated activities:
- Or10al7 acts causally upstream of or within sensory perception of smell [sequence alignment: PMID 14611657]
- Or10al7 acts causally upstream of or within G protein-coupled receptor signaling pathway [sequence alignment: PMID 14611657]
- Or10al7 has olfactory receptor activity [sequence alignment: PMID 14611657]
Other statements:
- Or10al7 (located in membrane) [sequence alignment: PMID 14611657]